Proposed innate immune processes involving the N protein in host cells
The Role of SARS-CoV-2 Nucleocapsid Protein in Host Inflammation. Yujia Cao, et al. Viruses. 2025 Aug;17(8). PMC12390639, F1

Proposed innate immune processes involving the N protein in host cells. Retinoic acid-inducible gene I (RIG-I) and melanoma differentiation-associated gene 5 (MDA5) are activated upon sensing dsRNA in the cytoplasm of infected cells. RIG-I and MDA5 initiate the mitochondrial antiviral signaling (MAVS) protein, thereby triggering a cascade of immune responses such as nuclear factor kappa B (NF-κB), interferon regulatory factor (IRF) 3, IRF7, and type I interferon (IFN-1) pathways. (a) SARS-CoV-2 N protein interacts with the RIG-I protein through the enzymatic active DExD/H domain, repressing the inflammatory response. (b) SARS-CoV-2 N protein interplayed with the TRIM25 and blocked RIG-I-mediated IFN production. (c) It also inhibited IFN signaling by targeting tank-binding kinase 1 (TBK1) and prevented the nuclear translocation of IRF3. Stress granules (SGs) are formed in response to viral infection as a host antiviral strategy. (d) SARS-CoV-2 N protein suppresses antiviral SG formation by interacting with GTPase-activating protein-binding protein 1 (G3BP1). (e) SARS-CoV-2 N protein undergoes LLPS with RNA during viral replication. (f) The formation of LLPS also inhibits SG assembly. (g) SARS-CoV-2 N protein also induces the expression of histone deacetylases 6 (HDAC6) to facilitate the interaction with G3BP1, thereby inhibiting the formation of SGs. (h) By sequestering growth arrest and DNA damage-inducible 34 (GADD34) mRNA into the N+foci and inhibiting its interaction with G3BP1, SARS-CoV-2 N protein further suppresses the transcription of IFN genes. (i) The SARS-CoV-2 N protein also suppressed the innate antiviral immune response by inhibiting Lys63-linked polyubiquitination and aggregation of MAVS. (j) SARS-CoV-2 N protein modulates MAVS SUMOylation by enhancing the interaction between UBC9 and MAVS. (k) SARS-CoV-2 N protein furthers the process of NF-κB signaling response and mitogen-activated protein kinase (MAPK) signaling pathway through Toll-like receptor 2 (TLR2). (l) During the LLPS process, N protein recruits key kinases of NF-κB signaling, such as TAK1 and IKK complex, increasing the possibility of the NF-κB activation. (m) The SARS-CoV-2 N protein binds to the receptor for advanced glycation end products (RAGE) via its NTD and CTD, activating the extracellular signal-regulated kinases 1 and 2 (ERK1/2)–NF-κB pathway. Nucleotide oligomerization domain-like receptor family pyrin domain containing-3 (NLRP3) functions in both inflammatory and antiviral responses. (n) SARS-CoV-2 infection promotes the activation of the NLRP3 inflammasome and caspase-1, (o) while GSDMD cleavage and pyroptosis are suppressed. RNA interference (RNAi) is a post-transcriptional gene silencing process. (p) SARS-CoV-2 N protein suppressed the RNAi in both initiation and effector steps by preventing siRNA biogenesis, RISC assembly, and target RNA cleavage, thereby evading the host inflammatory response. (q) Nonsense-mediated mRNA decay (NMD) is another antiviral mechanism involved in promoting mRNA regulation and degradation to prevent viral mRNAs translation. The SARS-CoV-2 N protein counteracts this mechanism by directly interacting with RNA helicase UP-frameshift-1 (UPF1) and UPF2. (r)The cystic fibrosis transmembrane conductance regulator (CFTR), a cAMP-dependent Cl− channel, regulates the host immune defense against pathogen infection. SARS-CoV-2 N protein raises the intracellular Cl− concentration by downregulating CFTR expression and depleting intracellular cAMP by increasing the phosphodiesterase 4 (PDE4), and the high intracellular Cl− concentration induces the phosphorylation of serum glucocorticoid regulated kinase 1 (SGK1) and activates robust inflammatory responses. (s) SARS-CoV-2 N protein is ISGylated by HERC5 ISGylation

Automatic matches of the figure's words to Homo sapiens gene names (unchecked): CFTR, NLRP3, SGK1, TLR2, TIRAP, MYD88, TRAF2, TRAF6, ACE2, TAB1, TRIM25, MAVS, G3BP1, TNF, IRF3, UPF1, UPF2, ISG15
